Unassigned in Blattabacterium cuenoti
Subsystem of Ponce-de-Léon2013 - Genome scale metabolic model for Blattabacterium cuenoti (iMP240) (BioModels MODEL1311070000), a genome-scale metabolic model of Blattabacterium cuenoti. It holds 1 reaction and 1 gene.

1. catalase (CAT), EC 1.11.1.6
   2 Hydrogen peroxide_H2O2 => 2 H2O_H2O + O2_O2  (cytosol)
   Genes: BLBBGE_349